tomt (ZFIN:ZDB-GENE-160629-1)
GO-CAM causal activity model. Organism: Danio rerio.

Annotated activities:
- tomt acts causally upstream of or within detection of mechanical stimulus involved in sensory perception [mutant phenotype: PMID 9491988]
- tomt acts causally upstream of or within endocytosis [mutant phenotype: PMID 10526320]
- tomt acts causally upstream of or within inner ear receptor cell stereocilium organization [mutant phenotype: PMID 28534737]
- tomt acts causally upstream of or within hair cell differentiation [mutant phenotype: PMID 10526320]
- tomt acts causally upstream of or within neuromast development [mutant phenotype: PMID 9491988]